TAF1 (TATA-box binding protein associated factor 1)
Homo sapiens, iPTMnet

Substrates (phosphorylation sites) (3):
- GTF2A1 (general transcription factor IIA subunit 1): S280 (HPRD); S281 (HPRD); S316 (HPRD); S321 (HPRD); S241 (HPRD); S242 (HPRD); S277 (HPRD); S282 (HPRD); S280 (SIGNOR); S281 (SIGNOR); S316 (SIGNOR); S321 (SIGNOR); S280 (UniProt); S281 (UniProt); S316 (UniProt); S321 (UniProt); PMID 11278496, 18452278
- TAF1 (TATA-box binding protein associated factor 1): S137 (UniProt); S328 (UniProt); PMID 8625415, 24275569
- TP53 (tumor protein p53): T55 (SIGNOR); T55 (UniProt); PMID 15053879
